Reaction: [thioredoxin]-dithiol (MNXM1090213) + L-methionyl-(S)-S-oxide-[protein] (MNXM1090457) = [thioredoxin]-disulfide (MNXM1090214) + L-methionyl-[protein] (MNXM1090455) + H2O (WATER)
Not balanced or not checked.
Compounds:
- [thioredoxin]-dithiol (MNXM1090213; rheaG:10698)
- L-methionyl-(S)-S-oxide-[protein] (MNXM1090457; rheaG:12315)
- [thioredoxin]-disulfide (MNXM1090214; rheaG:10700)
- L-methionyl-[protein] (MNXM1090455; rheaG:12313)
- H2O (WATER; mnx:WATER), H2O, charge 0, SMILES [H]O[H]

The same reaction in each source database:
- Rhea: L-methionyl-[protein] + [thioredoxin]-disulfide + H2O = L-methionyl-(S)-S-oxide-[protein] + [thioredoxin]-dithiol

Names: peptide-methionine (S)-S-oxide reductase
EC numbers: 1.8.4.11 (peptide-methionine (S)-S-oxide reductase)
Source identifiers: Rhea 14217
MetaNetX MNXR165651
